# Gpr160
Organism: Mus musculus
Protein name: Probable G protein-coupled receptor 160

Ligands in cell-cell communication lists:
Tafa1 (Chemokine-like protein TAFA-1): listed by ConnectomeDB2025; PMID 29799787